Equation: chloride + S-adenosyl-L-methionine = 5'-chloro-5'-deoxyadenosine + L-methionine
Participants:
- chloride: CHEBI:17996; formula Cl, charge -1; SMILES [Cl-]
- S-adenosyl-L-methionine [S-adenosyl-L-methionine zwitterion]: CHEBI:59789; formula C15H23N6O5S, charge 1; SMILES C[S+](CC[C@H]([NH3+])C(=O)[O-])C[C@H]1O[C@@H](n2cnc3c(N)ncnc32)[C@H](O)[C@@H]1O
- 5'-chloro-5'-deoxyadenosine: CHEBI:47133; formula C10H12ClN5O3, charge 0; SMILES Nc1ncnc2c1ncn2[C@@H]1O[C@H](CCl)[C@@H](O)[C@H]1O
- L-methionine [L-methionine zwitterion]: CHEBI:57844; formula C5H11NO2S, charge 0; SMILES CSCC[C@H]([NH3+])C(=O)[O-]
Reaction SMILES (left to right): [Cl-].C[S+](CC[C@H]([NH3+])C(=O)[O-])C[C@H]1O[C@@H](N2C=NC3=C2N=CN=C3N)[C@H](O)[C@@H]1O>>NC1=C2N=CN([C@@H]3O[C@H](CCl)[C@@H](O)[C@H]3O)C2=NC=N1.CSCC[C@H]([NH3+])C(=O)[O-]
Status: approved, chemically balanced.

Enzymes curated in Swiss-Prot (3 proteins, 3 organisms):
- Nocardia brasiliensis (strain ATCC 700358 / HUJEG-1): flA2 (W8JNL4; experimental; PMID:24795808)
- Salinispora tropica (strain ATCC BAA-916 / DSM 44818 / JCM 13857 / NBRC 105044 / CNB-440): salL (A4X3Q0; experimental; PMID:18059261)
- Streptomyces sp: flA1 (W0W999; experimental; PMID:27739177, PMID:36996195)

Literature: PMID:18059261, PMID:36996195

Enzyme classification: EC 2.5.1.94, adenosyl-chloride synthase
Cross-references: KEGG R09639; MetaCyc RXN-11714
Rhea entry RHEA:28110.
